Possible Homo sapiens genes, matched automatically to the figure's text: GNPNAT1, SP1, ATF4, PGM3, XBP1, NR4A1, UAP1

Caption: GFAT, encoded by the GFPT gene, is the first and rate-limiting enzyme in the HBP. GFAT regulation occurs at multiple levels, such as allosteric control by metabolites, post-translational modifications, and modulation of mRNA and protein expression, ensuring close coordination with other metabolic processes and enabling effective cellular responses to fluctuations in nutrient levels and other external or internal signals
Paper: Glutamine: fructose-6-phosphate amidotransferase (GFAT) in the pathology of diseases: a review. Caiting Yang, et al. Cell Death Discov. 2026;12(NA). PMC12847842, F1
Pathway figure: GFAT in the hexosamine biosynthetic pathway (HBP) and its regulators
